Candidate Homo sapiens genes, from OCR of the figure and alias matching: CMPK2, AIM2, NLRP3

Caption: A proportion of NLRP3 has been shown to reside in the ER prior to activation and translocate to the mitochondria or mitochondria-associated membranes during activation. The translocation of NLRP3 to the mitochondria has been shown to be dependent on microtubule rearrangement and microtubule kinase MARK4. Activation of the NLRP3 inflammasome requires two signals. The first signal, referred to as NLRP3 “priming”, requires activation of NF-κB (for example, through TLR stimulation) and the upregulation of NLRP3 and IL-1β. The second activating signal has been shown to be mediated via several mechanisms. TLR priming induced upregulation of mtDNA via CMPK2, and the upregulation of mtROS has been shown to activate the NLRP3 at the mitochondria. mtDNA may also be able to activate the AIM2 inflammasome. ER stress has also been implicated in NLRP3 inflammasome activation, and ER stress–induced activation of the UPR response pathway, including UPR sensors IRE1α and PERK, is required for NLRP3 inflammasome activation. Following activation, the NLRP3 inflammasome leads to the activation of caspase-1 and subsequent cleavage of IL-1β and IL-18. AIM2, absent in myeloma 2; ASC, apoptosis-associated speck-like protein containing a CARD; CMPK2, cytidine/uridine monophosphate kinase 2; ER, endoplasmic reticulum; IL-1β, interleukin-1 beta; IL-18, interleukin-18; IRE1α, inositol-requiring protein 1 alpha; MARK4, microtubule-affinity regulating kinase 4; mtDNA, mitochondrial DNA; mtROS, mitochondrial reactive oxygen species; NF-κB, nuclear factor kappa-light-chain-enhancer of activated B cells; PERK, protein kinase R-like endoplasmic reticulum kinase; TLR, Toll-like receptor; UPR, unfolded protein response.
Paper: Right place, right time: localisation and assembly of the NLRP3 inflammasome. Claire Hamilton, et al. F1000Res. 2019;8:F1000 Faculty Rev-676. PMC6530608, F1
Pathway figure: Mitochondria and ER in activation of the NLRP3 inflammasome
